ZNF707: innate immunity interactions
Curated in InnateDB. Organism: Homo sapiens.

- ZNF707 interacts with C1QBP (physical association). anti tag coimmunoprecipitation, epithelial cell, embryonic kidney cell line, PMID 26186194
- ZNF707 interacts with CENPB (physical association). anti tag coimmunoprecipitation, epithelial cell, embryonic kidney cell line, PMID 26186194
- ZNF707 interacts with CSNK2A1 (physical association). anti tag coimmunoprecipitation, epithelial cell, embryonic kidney cell line, PMID 26186194
- ZNF707 interacts with DAP3 (physical association). anti tag coimmunoprecipitation, epithelial cell, embryonic kidney cell line, PMID 26186194
- ZNF707 interacts with DHX57 (physical association). anti tag coimmunoprecipitation, epithelial cell, embryonic kidney cell line, PMID 26186194
- ZNF707 interacts with HIST2H2AB (physical association). anti tag coimmunoprecipitation, epithelial cell, embryonic kidney cell line, PMID 26186194
- ZNF707 interacts with HOXA5 (physical association). anti tag coimmunoprecipitation, epithelial cell, embryonic kidney cell line, PMID 26186194
- ZNF707 interacts with LTBP4 (physical association). anti tag coimmunoprecipitation, epithelial cell, embryonic kidney cell line, PMID 26186194
- ZNF707 interacts with MRPS10 (physical association). anti tag coimmunoprecipitation, epithelial cell, embryonic kidney cell line, PMID 26186194
- ZNF707 interacts with MRPS11 (physical association). anti tag coimmunoprecipitation, epithelial cell, embryonic kidney cell line, PMID 26186194
- ZNF707 interacts with MRPS18C (physical association). anti tag coimmunoprecipitation, epithelial cell, embryonic kidney cell line, PMID 26186194
- ZNF707 interacts with MRPS2 (physical association). anti tag coimmunoprecipitation, epithelial cell, embryonic kidney cell line, PMID 26186194
- ZNF707 interacts with MRPS22 (physical association). anti tag coimmunoprecipitation, epithelial cell, embryonic kidney cell line, PMID 26186194
- ZNF707 interacts with MRPS23 (physical association). anti tag coimmunoprecipitation, epithelial cell, embryonic kidney cell line, PMID 26186194
- ZNF707 interacts with MRPS24 (physical association). anti tag coimmunoprecipitation, epithelial cell, embryonic kidney cell line, PMID 26186194
- ZNF707 interacts with MRPS25 (physical association). anti tag coimmunoprecipitation, epithelial cell, embryonic kidney cell line, PMID 26186194
- ZNF707 interacts with MRPS26 (physical association). anti tag coimmunoprecipitation, epithelial cell, embryonic kidney cell line, PMID 26186194
- ZNF707 interacts with MRPS27 (physical association). anti tag coimmunoprecipitation, epithelial cell, embryonic kidney cell line, PMID 26186194
- ZNF707 interacts with MRPS31 (physical association). anti tag coimmunoprecipitation, epithelial cell, embryonic kidney cell line, PMID 26186194
- ZNF707 interacts with MRPS33 (physical association). anti tag coimmunoprecipitation, epithelial cell, embryonic kidney cell line, PMID 26186194
- ZNF707 interacts with MRPS34 (physical association). anti tag coimmunoprecipitation, epithelial cell, embryonic kidney cell line, PMID 26186194
- ZNF707 interacts with MRPS5 (physical association). anti tag coimmunoprecipitation, epithelial cell, embryonic kidney cell line, PMID 26186194
- ZNF707 interacts with MRPS7 (physical association). anti tag coimmunoprecipitation, epithelial cell, embryonic kidney cell line, PMID 26186194
- ZNF707 interacts with MRPS9 (physical association). anti tag coimmunoprecipitation, epithelial cell, embryonic kidney cell line, PMID 26186194
- ZNF707 interacts with NKTR (physical association). anti tag coimmunoprecipitation, epithelial cell, embryonic kidney cell line, PMID 26186194
- ZNF707 interacts with NRD1 (physical association). anti tag coimmunoprecipitation, epithelial cell, embryonic kidney cell line, PMID 26186194
- ZNF707 interacts with PRKAR2B (physical association). anti tag coimmunoprecipitation, epithelial cell, embryonic kidney cell line, PMID 26186194
- ZNF707 interacts with PTCD3 (physical association). anti tag coimmunoprecipitation, epithelial cell, embryonic kidney cell line, PMID 26186194
- ZNF707 interacts with RBAK (physical association). anti tag coimmunoprecipitation, epithelial cell, embryonic kidney cell line, PMID 26186194
- ZNF707 interacts with RPL10A (physical association). anti tag coimmunoprecipitation, epithelial cell, embryonic kidney cell line, PMID 26186194
- ZNF707 interacts with RPL15 (physical association). anti tag coimmunoprecipitation, epithelial cell, embryonic kidney cell line, PMID 26186194
- ZNF707 interacts with RPL5 (physical association). anti tag coimmunoprecipitation, epithelial cell, embryonic kidney cell line, PMID 26186194
- ZNF707 interacts with TOR2A (physical association). anti tag coimmunoprecipitation, epithelial cell, embryonic kidney cell line, PMID 26186194
- ZNF707 interacts with TRIM26 (physical association). anti tag coimmunoprecipitation, epithelial cell, embryonic kidney cell line, PMID 26186194
- ZNF707 interacts with TRIM28 (physical association). anti tag coimmunoprecipitation, epithelial cell, embryonic kidney cell line, PMID 26186194
- ZNF707 interacts with TRIM39 (physical association). anti tag coimmunoprecipitation, epithelial cell, embryonic kidney cell line, PMID 26186194
- ZNF707 interacts with UBE2O (physical association). anti tag coimmunoprecipitation, epithelial cell, embryonic kidney cell line, PMID 26186194
- ZNF707 interacts with USP34 (physical association). anti tag coimmunoprecipitation, epithelial cell, embryonic kidney cell line, PMID 26186194
- ZNF707 interacts with VPRBP (physical association). anti tag coimmunoprecipitation, epithelial cell, embryonic kidney cell line, PMID 26186194
- ZNF707 interacts with ZMYM6 (physical association). anti tag coimmunoprecipitation, epithelial cell, embryonic kidney cell line, PMID 26186194
- ZNF707 interacts with ZNF273 (physical association). anti tag coimmunoprecipitation, epithelial cell, embryonic kidney cell line, PMID 26186194
- ZNF707 interacts with ZNF316 (physical association). anti tag coimmunoprecipitation, epithelial cell, embryonic kidney cell line, PMID 26186194
- ZNF707 interacts with ZNF324 (physical association). anti tag coimmunoprecipitation, epithelial cell, embryonic kidney cell line, PMID 26186194
- ZNF707 interacts with ZNF445 (physical association). anti tag coimmunoprecipitation, epithelial cell, embryonic kidney cell line, PMID 26186194
- ZNF707 interacts with ZNF579 (physical association). anti tag coimmunoprecipitation, epithelial cell, embryonic kidney cell line, PMID 26186194
- ZNF707 interacts with ZNF689 (physical association). anti tag coimmunoprecipitation, epithelial cell, embryonic kidney cell line, PMID 26186194
- ZNF707 interacts with ZNF696 (physical association). anti tag coimmunoprecipitation, epithelial cell, embryonic kidney cell line, PMID 26186194
- ZNF707 interacts with ZNF783 (physical association). anti tag coimmunoprecipitation, epithelial cell, embryonic kidney cell line, PMID 26186194
- ZNF707 interacts with ZNF92 (physical association). anti tag coimmunoprecipitation, epithelial cell, embryonic kidney cell line, PMID 26186194